Caption: In vivo downstream signaling pathways of CSPGs and CSPG receptors.CSPGs inhibit axon regeneration and induce retrograde apoptosis by binding CSPG receptors (PTPσ, LAR and NgRs) and affecting their downstream signaling pathways. CSPG receptors activate RhoA and inactivate Akt signaling pathways, thereby inhibiting axon regeneration and inducing retrograde neuronal apoptosis. Chondroitinase ABC treatment can remove the binding of CSPGs from CSPG receptors and re-activate the Akt signaling pathway after SCI, thus promoting axon regeneration and reducing retrograde neuronal apoptotic signaling. Erk activity has been reported to be modulated by CSPG receptors in vitro, but the specific in vivoroles after SCI are still unclear. CSPG: Chondroitin sulfate proteoglycans; Erk: extracellular regulated kinase; GSK-3β: glycogen synthase kinase-3β; LAR: leukocyte common antigen-related phosphatase; mTOR: mechanistic target of rapamycin; NgR: Nogo receptor; PTPσ: protein tyrosine phosphatase sigma; ROCK: Rho-associated kinase; SCI: spinal cord injury.
Paper: Inhibition of central axon regeneration: perspective from chondroitin sulfate proteoglycans in lamprey spinal cord injury. Jianli Hu, et al. Neural Regen Res. 2022 Sep;17(9):1955-1956. PMC8848628, F1
Pathway figure: Inhibition of central axon regeneration: perspective from chondroitin sulfate proteoglycans in lamprey spinal cord injury
